Hscb (MGI:MGI:2141135)
Organism: Mus musculus
Type: Gene Ontology causal activity model

Annotated activities:
- Hscb acts causally upstream of or within erythrocyte differentiation [PMID 32634119]
Other statements:
- Hscb (located in mitochondrion) [PMID 18614015]